MNXR203747: reaction in the MetaNetX namespace

Reaction: (1S,3S,6S,7S,8R)-7-hydroxy-6-[(4-methoxyphenyl)methyl]-3-(methylamino)-5-azatricyclo[6.3.1.0(1,5)]dodecan-9-one (MNXM1412648) + H(+) (MNXM1) + NADPH (MNXM738702) = (1S,3S,6S,7S,8S,9S)-6-[(4-methoxyphenyl)methyl]-3-(methylamino)-5-azatricyclo[6.3.1.0(1,5)]dodecane-7,9-diol (MNXM1412649) + NADP(+) (MNXM5)
Mass and charge balanced.

The same reaction in each source database:
- Rhea 83611: (1S,3S,6S,7S,8R)-7-hydroxy-6-[(4-methoxyphenyl)methyl]-3-(methylamino)-5-azatricyclo[6.3.1.0(1,5)]dodecan-9-one + NADPH + H(+) = (1S,3S,6S,7S,8S,9S)-6-[(4-methoxyphenyl)methyl]-3-(methylamino)-5-azatricyclo[6.3.1.0(1,5)]dodecane-7,9-diol + NADP(+)
